3-amino-4-(3-hexylphenylamino)-4-oxobutylphosphonic acid
organism not stated, Comparative Toxicogenomics Database, MeSH C513113

3-amino-4-(3-hexylphenylamino)-4-oxobutylphosphonic acid results in decreased activity of protein:
- S1PR1 (PMID 23043544)
